Candidate Mus musculus genes, from OCR of the figure and alias matching: Cor, Csl, Myc, Sox9

Caption: Canonical Notch signaling pathway. Notch signaling is initiated by cell-to-cell contact allowing for interaction of Notch receptors and ligands. There are 3 major cleavage processes: S1 cleavage occurs in the trans-Golgi when a Furin-like convertase cleaves Notch receptors to produce heterodimeric receptors. Then, Notch receptors are transported to the cell surface of the receiving cell. When the extracellular domain of Notch receptor combines with its ligand, the Notch receptor is cleaved by a disintegrin and metalloproteinase domain-containing protein 10 (ADAM10), ADAM17 or TNF-α-converting enzyme (TACE) metalloprotease in S2 cleavage site, releasing an extracellular fragment. Afterwards, the remnant receptor is cleaved again by the γ-secretase complex in its transmembrane domain at S3 cleavage site, releasing the active intracellular domain of Notch (ICN). ICN translocates to the nucleus of the receiving cell and binds to the DNA-binding transcription factor CSL (CBF1/RBPJ-kappa/Su (H)/Lag1). Thereafter, ICN competitively replaces the co-repressor (CoR) followed by the recruitment of the co-activator mastermind-like 1(MAML) to form a complex, initiating the transcription of CSL-dependent Notch target genes.
Paper: The Carcinogenic Role of the Notch Signaling Pathway in the Development of Hepatocellular Carcinoma. Qinfeng Huang, et al. J Cancer. 2019;10(6):1570-1579. PMC6485212, F1
Pathway figure: Canonical Notch signaling pathway
